TRPC7
Type: protein
Organism: Homo sapiens
Identifier: Q9HCX4
Protein name: Short transient receptor potential channel 7

Curated causal relations that act on it:
- PRKG1 (cGMP-dependent protein kinase 1) up-regulates the activity of TRPC7 by phosphorylation at Thr15 (KNMQRRHtTLREKGR).
  Evidence (PMID 21402151; Chlorocebus aethiops, COS-7 cell): In vitro and in vivo kinase assays have revealed that cGK-Iα phosphorylates mouse TRPC7 but not mouse TRPC3. Site-directed mutagenesis analysis revealed that TRPC7 was phosphorylated by cGK-Iα at threonine 15. Phosphorylation of TRPC7 significantly suppressed carbachol-induced calcium influx and CREB phosphorylation. These data indicate that cGK-Iα interacts with and phosphorylates TRPC7, contributing to the quick and accurate regulation of calcium influx and CREB phosphorylation.